Curated chemical-gene interactions, Comparative Toxicogenomics Database
Organism: Danio rerio

Effects on cell and tissue processes:
- [Cadmium affects metabolic process] which results in increased abundance of the compound, in Intestines (PMID 39288879)
- [[Cadmium co-treated with [Polypropylenes results in increased abundance of Microplastics]] affects metabolic process] which results in increased abundance of the compound, in Intestines (PMID 39288879)
- [[Polypropylenes results in increased abundance of Microplastics] which affects metabolic process] which results in increased abundance of the compound, in Intestines (PMID 39288879)
- [[Polyvinyl Chloride results in increased abundance of Microplastics] which affects metabolic process] which results in increased abundance of the compound, in Intestines (PMID 39288879)

Compound: benzylideneacetone (MeSH C025383)
